PGM1 protein (gene PGM1, UniProt A6QPB5, BMDBP01601)

Organism: Bos taurus
Type: enzyme
General function: Carbohydrate transport and metabolism

Associated metabolites
Magnesium